Regulon: MprA regulon
Species: Photorhabdus luminescens subsp. laumondii TTO1
Database: RegPrecise 3
Biological process: Multidrug resistance
Effector: 2,4-Dinitrophenol; Carbonyl cyanide m-chlorophenylhydrazone
Regulator family: MarR
Regulator locus tag: plu1277
Regulog: MprA - Enterobacteriales
Regulator type: Transcription factor
Regulation mode: repressor
Size: 5 genes in 2 operons
Method: comparative genomics reconstruction; positions are relative to the first gene's start codon

Regulated operons:
Operon acrA-acrB
  Site: ATTCACGTATGTTTGTATTATA at -94 (score 4.8)
  acrA (plu3851): acriflavin resistance protein A
  acrB (plu3852): acriflavin resistance protein B
Operon mprA-emrA-emrB
  Site: TTTGATAACAAAAGTTATCTTA at -51 (score 4.1)
  mprA (plu1277): Transcriptional repressor mprA (EmrR protein)
  emrA (plu1276): multidrug resistance protein A
  emrB (plu1275): multidrug resistance protein B
